PMID:27618650 Chaer1 mouse
GO-CAM causal activity model. Organism: Mus musculus.
Gene products: Chaer1, Ezh2, Hotair, Kdm1a

Activities:
1. lncRNA binding, enabled by Ezh2 [direct assay: PMID 27618650]
   input: Chaer1 [PMID 27618650]; Hotair [PMID 27618650]

2. activity of Chaer1 [direct assay: PMID 27618650]
   occurs in: spleen [PMID 27618650]

3. activity of Chaer1 [direct assay: PMID 27618650]
   occurs in: heart [PMID 27618650]

4. activity of Chaer1 [direct assay: PMID 27618650]
   occurs in: cardiac muscle cell [PMID 27618650]

5. activity of Chaer1 [direct assay: PMID 27618650]
   occurs in: nucleus [PMID 27618650]

6. activity of Hotair [direct assay: PMID 27618650]
   occurs in: nucleus [PMID 27618650]

7. activity of Chaer1 [mutant phenotype: PMID 27618650]
   part of: cardiac muscle hypertrophy in response to stress [PMID 27618650]

8. activity of Chaer1 [mutant phenotype: PMID 27618650]
   part of: gene expression [PMID 27618650]

9. lncRNA binding, enabled by Kdm1a [direct assay: PMID 27618650]
   input: Hotair [PMID 27618650]

10. activity of Chaer1 [mutant phenotype: PMID 27618650]
   part of: protein-RNA complex assembly [PMID 27618650]

11. activity of Chaer1 [mutant phenotype: PMID 27618650]
   part of: epigenetic regulation of gene expression [PMID 27618650]

12. activity of Chaer1 [mutant phenotype: PMID 27618650]
   part of: tissue remodeling [PMID 27618650]

13. protein binding, enabled by Hotair [physical interaction: PMID 27618650]

14. RNA polymerase II transcription regulatory region sequence-specific DNA binding, enabled by Chaer1 [mutant phenotype: PMID 27618650]
Other statements:
- Chaer1 (part of ESC/E(Z) complex) [physical interaction: PMID 27618650]